Pathway figure: Metabolic Chemical Reporter Ac46AzGal Could Incorporate Intracellular Protein Modification in the Form of UDP-6AzGlc Mediated by OGT and Enzymes in the Leloir Pathway
Paper: The Metabolic Chemical Reporter Ac46AzGal Could Incorporate Intracellular Protein Modification in the Form of UDP-6AzGlc Mediated by OGT and Enzymes in the Leloir Pathway. Jiajia Wang, et al. Front Chem. 2021;9:708306. PMC8546251, F1

Caption: Leloir pathway of the galactose metabolism. The highly conserved Leloir pathway is composed of three enzymes: galactokinase (GALK), galactose-1-phosphate uridylyltransferase (GALT), and UDP galactose 4′-epimerase (GALE).
